Reaction: Trichloroacetate <=> Dichloroacetate
KEGG reaction R07123

Equation
Trichloroacetate <=> Dichloroacetate

Compounds
- Dichloroacetate (C11149, C2H2Cl2O2)
- Trichloroacetate (C11150, C2HCl3O2)

Substrate-product pairs
- Dichloroacetate / Trichloroacetate (RC01742)

Pathways
- Metabolism of xenobiotics by cytochrome P450 (map00980)

Comment
- unclear reaction
